Pyrimidinones
Echinometra lucunter, Comparative Toxicogenomics Database, MeSH D011744

Effects on cell and tissue processes:
- Pyrimidinones analog affects embryonic cleavage, in Embryo, Nonmammalian (PMID 26616279)
- Pyrimidinones analog results in decreased fertilization, in Ovum (PMID 26616279)
- Pyrimidinones analog results in decreased positive regulation of embryonic development, in Embryo, Nonmammalian (PMID 26616279)
- Pyrimidinones analog results in decreased positive regulation of mitochondrial membrane potential, in Embryo, Nonmammalian, Cells (PMID 26616279)
- Pyrimidinones analog results in decreased regulation of gastrulation, in Embryo, Nonmammalian, Gastrula (PMID 26616279)
